Caption: Regulation of SIRT1 enzymatic activity. SIRT1 catalyzes a NAD+-dependent protein deacetylase activity. This biochemical reaction is regulated by different metabolic inputs as well as several polyphenols. Moreover, several metabolic pathways including NAD+de novo biosynthesis from tryptophan and increasing the NAD+ salvage pathway influence SIRT1 enzymatic activity.
Paper: Metabolic Adaptations through the PGC-1α and SIRT1 Pathways. Joseph T. Rodgers, et al. FEBS Lett. ;582(1):46-53. PMC2275806, F3
Pathway figure: Regulation of SIRT1 enzymatic activity
